Current insight on the mechanisms of programmed cell death in sepsis-induced myocardial dysfunction
Current insight on the mechanisms of programmed cell death in sepsis-induced myocardial dysfunction. An-Bu Liu, et al. Front Cell Dev Biol. 2023;11:1309719. PMC10754983, F3

Main Signaling Pathways of Apoptosis. MAPK and TLR/NF-κB pathway can activate apoptosis. PI3K/AKT/mTOR pathway can inhibit apoptosis.

Text mining of the figure suggests these Homo sapiens genes: PIK3CA, PIK3CB, PIK3CD, PIK3CG, PIK3R3, PIK3R4, PIK3R5, PIK3R6, PIK3R1, PIK3R2, AKT1, AKT2, AKT3, MTOR, NFKB1, TLR1, TLR2, TLR3, TLR4, TLR5, TLR6, TLR7, TLR8, TLR9, TLR10, MAPK8, MAPK9, MAPK10, CASP1, CASP2, CASP4, CASP5, CASP6, CASP8, CASP9, CASP10, CASP12, CASP14, CASP3, CASP7, BCL2, BAX, MAPK1, MAPK3, MAPK11, MAPK12, MAPK13, MAPK14
